YNG1 (SGD:S000005590)
GO-CAM causal activity model. Organism: Saccharomyces cerevisiae S288C.

Annotated activities:
- YNG1 has histone H3K4me3 reader activity [direct assay: PMID 16923967]
- YNG1 acts in chromatin organization [mutant phenotype: PMID 10805724]
- YNG1 acts in positive regulation of transcription elongation by RNA polymerase II [genetic interaction: PMID 25104842]
- YNG1 has zinc ion binding [automatically integrated combinatorial: PMID 30358795]
Other statements:
- YNG1 (contributes to histone acetyltransferase activity) [mutant phenotype: PMID 12077334]
- YNG1 (part of NuA3 histone acetyltransferase complex) [direct assay: PMID 17157260]
- YNG1 (part of NuA3a histone acetyltransferase complex) [direct assay: PMID 25104842]